Organism: Homo sapiens
EC: 3.1.3.57
Location: Cytoplasmic
General function: Involved in inositol or phosphatidylinositol phosphatase activity
Domains: Inositol_P (PF00459)

Reactions:
reaction R03393 (experimental data)
reaction R03427 (experimental data)

Pathways:
Inositol phosphate metabolism (map00562); Inositol Phosphate Metabolism (SMP00462); Inositol phosphate metabolism (map00562); phosphatidylinositol signaling pathway; Phosphatidylinositol signaling system (map04070)

Associated metabolites:
Inositol 1,3,4-trisphosphate; D-myo-Inositol 1,4-bisphosphate; D-myo-Inositol 4-phosphate; D-myo-Inositol 3,4-bisphosphate; Magnesium; Phosphate; Water; Lithium (PMID 11752352, 20027624)

Gene Ontology:
Biological process: signal transduction; phosphatidylinositol phosphorylation
Function: hydrolase activity, acting on ester bonds; catalytic activity; hydrolase activity; phosphoric ester hydrolase activity; phosphatase activity; inositol or phosphatidylinositol phosphatase activity
Molecular function: metal ion binding; inositol-1,4-bisphosphate 1-phosphatase activity

References:
PMID 15489334, PMID 18220336, PMID 8390685, PMID 10780272, PMID 9682271

Protein: Inositol polyphosphate 1-phosphatase (gene INPP1, UniProt P49441, HMDBP00362, locus 2q32); also called IPP, IPPase